Mechanisms linking HPA axis dysregulation and AD
Is AD a Stress-Related Disorder? Focus on the HPA Axis and Its Promising Therapeutic Targets. Geoffrey Canet, et al. Front Aging Neurosci. 2019;11:269. PMC6776918, F1

Mechanisms linking HPA axis dysregulation and AD. Following acute stress (A), hypothalamic PVN releases CRH and AVP in the blood portal of median eminence. In response to CRH and AVP, corticotropic cells of anterior pituitary release ACTH in the peripheral circulation to induce GC secretion in blood by adrenal cortex. Succinctly, (1) GC mobilize energy resources and increase cardiovascular function to fight stress. Besides, GC inhibit unnecessary functions in the early phase of stress response, such as immunity, growth, digestion and reproduction. Then, (2) to avoid runaway of the system, GC exert an inhibitory feedback at all stages of HPA axis (hypothalamus and pituitary). In addition, as they easily penetrate in the brain, GC also act on several regions involved in the control of HPA axis activity, such as hippocampus and prefrontal cortex (tonic inhibition) or amygdala (tonic stimulation, Canet et al., ). However, chronic stress leads to a sustained activation of HPA axis and could induce stress-related disorders, as for instance MMD and AD (B, Canet et al., ). In this context, GC over-secretion is associated with GC resistance and GR signaling impairment (Chrousos et al., ). Homeostasis maintenance is compromised, leading to insulin resistance, dyslipidemia, atherosclerosis, hypertension and a massive peripheral inflammation (Vitellius et al., ; Maslov et al., ). In limbic structures (hippocampus, prefrontal cortex), it was shown that GC overexposure induces hippocampal and cortical atrophy (McEwen, ) and amygdala hypertrophy (Vyas et al., , ), that could be related to learning and memory deficits, emotional impairment, excitotoxicity, neuroinflammation and oxidative stress (Sapolsky, ; McEwen, ; Bengoetxea et al., ). In the AD context, high levels of GC, and the dysregulation of the HPA axis activity observed in patients (Hartmann et al., ; Swanwick et al., ), seems to be particularly involved in the induction of amyloidogenic pathway and the abnormal phosphorylation of Tau (Green et al., ; Pineau et al., ; Sotiropoulos and Sousa, ; Vyas et al., ; Canet et al., ). Thus, it appears that the rise of circulating GC increases AD pathology, resulting in a vicious cycle by which pathology induces HPA axis dysregulation, GC overexposure and GR signaling impairment, which in turn potentiates the pathology. Due to its primordial role in the maintenance of homeostasis, targeting HPA axis offers multiple angles of action to break this vicious cycle and pave the way to new therapeutic strategies (C). Abbreviations: 11-βHSD1, 11β-hydroxysteroid dehydrogenase-1; Aβ, amyloid-β protein; APP, amyloid precursor protein; ACTH, adrenocorticotropin; AD, Alzheimer’s disease; AVP, arginine-vasopressin; CRH, corticotropin releasing hormone; CRH-R1, CRH receptor type 1; GC, glucocorticoids; GR, glucocorticoid receptors; HPA axis, Hypothalamic-pituitary adrenal axis; MDD, Major depressive disorder; PVN, paraventricular nucleus; sGRm, Selective GR modulator; V1b, Arginine-vasopressin receptor sub-type 1b.

Possible Homo sapiens genes, matched automatically to the figure's text: AVP, CRH, APP, GC
